Organism: Saccharomyces cerevisiae S288C
EC: 3.1.3.25
Location: Cytoplasmic
General function: Involved in inositol or phosphatidylinositol phosphatase activity
Specific function: Responsible for the provision of inositol required for synthesis of phosphatidylinositol and polyphosphoinositides and involved in the inositol cycle of calcium signaling

Pathways:
Inositol phosphate metabolism (PW002495); Inositol phosphate metabolism (ec00562)

Reactions:
1D-myo-inositol 1-phosphate + water => Myoinositol + phosphate

Metabolites:
Myoinositol; 1D-myo-inositol 1-phosphate; Myo-inositol 1-phosphate; water; phosphate

Gene Ontology:
Function: hydrolase activity; hydrolase activity, acting on ester bonds; phosphoric ester hydrolase activity; phosphatase activity; inositol or phosphatidylinositol phosphatase activity; catalytic activity

References:
PMID 9169867, PMID 17322287, PMID 10096091, PMID 12593845

Protein: Inositol monophosphatase 2 (INM2, YDR287W, UniProt Q05533); also called IMP 2, IMPase 2, Inositol-1(or 4)-monophosphatase 2